References for The ABC Bacteriocin Exporter Accessory Protein (BEA) Family (TC 8.A.12)
============================================================

Mètivier A., M-F. Pilet, X. Dousset, O. Sorokine, P. Anglade, M. Zagorec, J-C. Piard, D. Marion, Y. Cenatiempo and C. Fremaux (1998). Divercin V41, a new bacteriocin with two disulfide bonds produced by Carnobacterium divergens V41: primary structure and genomic organization. Microbiology 144: 2837-2844.
Marugg J.D., C.F. Gonzalez, B.S. Kunka, A.M. Ledeboer, M.J. Pucci, M.Y. Toonen, S.A. Walker, L.C. Zoetmulder and P.A. Vandenbergh (1992). Cloning, expression and nucleotide sequence of genes involved in production of pediocin PA-1, and bacteriocin from Pediococcus acidilactici PAC1.0. Appl. Environ. Microbiol. 58: 2360-2367.
McCormick, J.K., A. Poon, M. Sailer, Y. Gao, K.L. Roy, L.M. McMullen, J.C. Vederas, M.E. Stiles and M.J. Van Belkum (1998). Genetic characterization and heterologous expression of brochocin-C, and antibotulinal, two-peptide bacteriocin produced by Brochothrix campestris ATCC 43754. Appl. Environ. Microbiol. 64: 4757-4766.